Complex: High-throughput cluster 63
Organism: Saccharomyces cerevisiae S288C
Source: YHTP2008, clusters from affinity purification and mass spectrometry

Subunits:
ALY1
ALY2
RSP5
RUP1
UBP2
YHR131C

Related known complex: ubiquitin ligase complex; 